Organism: Clostridium perfringens (strain ATCC 13124 / DSM 756 / JCM 1290 / NCIMB 6125 / NCTC 8237 / Type A)

Sub-pathway: D-glyceraldehyde 3-phosphate and acetaldehyde from 2-deoxy-alpha-D-ribose 1-phosphate
Step 1 of 2: Phosphopentomutase, gene deoB (CPF_0376), UniProt Q0TU57, EC 5.4.2.7
  2-deoxy-alpha-D-ribose 1-phosphate = 2-deoxy-D-ribose 5-phosphate [RHEA:27658]
  alpha-D-ribose 1-phosphate = D-ribose 5-phosphate [RHEA:18793]
  Cofactors: Mn(2+)
  Location: Cytoplasm
  Function: Isomerase that catalyzes the conversion of deoxy-ribose 1-phosphate (dRib-1-P) and ribose 1-phosphate (Rib-1-P) to deoxy-ribose 5-phosphate (dRib-5-P) and ribose 5-phosphate (Rib-5-P), respectively.
  Evidence for the pathway: by sequence model
Step 2 of 2: Deoxyribose-phosphate aldolase, gene deoC (CPF_2309), UniProt Q0TNQ8, EC 4.1.2.4
  2-deoxy-D-ribose 5-phosphate = D-glyceraldehyde 3-phosphate + acetaldehyde [RHEA:12821]
  Location: Cytoplasm
  Function: Catalyzes a reversible aldol reaction between acetaldehyde and D-glyceraldehyde 3-phosphate to generate 2-deoxy-D-ribose 5-phosphate.
  Evidence for the pathway: by sequence model

Pathway: 2-deoxy-D-ribose 1-phosphate degradation (carbohydrate degradation) in Clostridium perfringens (strain ATCC 13124 / DSM 756 / JCM 1290 / NCIMB 6125 / NCTC 8237 / Type A).
